Regulator: GCN4
Species: Saccharomyces cerevisiae S288C
Database: Saccharomyces Genome Database
Regulator gene: YEL009C, amino acid starvation-responsive transcription factor GCN4

Activated targets (1):
- BAT1 (YHR208W), branched-chain-amino-acid transaminase BAT1: Northern assay, branched-chain amino acid biosynthetic process; chromatin immunoprecipitation-qPCR, branched-chain amino acid biosynthetic process
